Compound: Quinoclamin
KEGG compound C18584

## Properties
  Formula: C10H6ClNO2
  Exact mass: 207.0087
  Mol weight: 207.6131

## Classification
  Pesticides > Pesticides > Herbicides > Others

## Cross-references
  CAS: 2797-51-5
  PubChem: 124489258
  ChEBI: 81849
